MNXR193864: reaction in the MetaNetX namespace

Reaction: roxarsone (III) (MNXM819596) [side 1] = roxarsone (III) (MNXM819596) [side 2]
Mass and charge balanced. Transport between compartments.
Compounds:
- roxarsone (III) (MNXM819596; chebi:231974), C6H5AsNO5, charge -1, SMILES O=[N+]([O-])C1=CC([As](O)O)=CC=C1[O-]

The same reaction in each source database:
- MetaCyc RXN-22376: roxarsone (III) [inside] => roxarsone (III) [outside]
